Organism: Vibrio vulnificus (strain CMCP6)

Sub-pathway: acetyl-CoA from acetate
Step 1 of 2: Acetate kinase 1, gene ackA1 (VV1_2221), UniProt Q8DAH8, EC 2.7.2.1
  acetate + ATP = acetyl phosphate + ADP [RHEA:11352]
  Cofactors: Mg(2+), Mn(2+)
  Location: Cytoplasm
  Evidence for the pathway: by sequence model
Step 1 of 2: Acetate kinase 2, gene ackA2 (VV2_0148), UniProt Q8D7K4, EC 2.7.2.1
  acetate + ATP = acetyl phosphate + ADP [RHEA:11352]
  Cofactors: Mg(2+), Mn(2+)
  Location: Cytoplasm
  Evidence for the pathway: by sequence model

Pathway: acetyl-CoA biosynthesis (metabolic intermediate biosynthesis) in Vibrio vulnificus (strain CMCP6).
